YNCK0006C (SGD:S000006716)
Organism: Saccharomyces cerevisiae S288C
Type: Gene Ontology causal activity model

Annotated activities:
- YNCK0006C acts in translational elongation [curator inference: PMID 9023104]
- YNCK0006C has triplet codon-amino acid adaptor activity [match to sequence model: PMID 9023104]
Other statements:
- YNCK0006C (located in cytosol) [curator inference: PMID 9023104]